MNXR173227: Isomaltose 6-alpha-D-glucanohydrolase

Reaction: alpha-D-glucose (MNXM1105027) + beta-D-glucose (MNXM1364060) = isomaltose (MNXM1107787) + H2O (WATER)
Mass and charge balanced.
EC numbers: 3.2.1.10 (oligo-1,6-glucosidase)

The same reaction in each source database:
- ModelSEED rxn15233 (Isomaltose 6-alpha-D-glucanohydrolase; R01718): H2O + Brachiose = beta-D-Glucose + alpha-D-Glucose
